Relations of Homo sapiens NAGLU in HumanCyc, through Pathway Commons
These relations were computed from reaction records, so a cited paper may support only one of the underlying steps.

NAGLU catalyses a step that precedes the step catalysed by B4GALT2 [PMID 9405390]; B4GALT3 [PMID 9405390]; B4GALT5; NAGK.
NAGLU controls consumption of N-acetyl-alpha-D-glucosaminide.
NAGLU controls production of N-acetyl-D-glucosamine.